# References for The Imidazolium-functionalized Anion Transporter (IAT) Family (TC 2.B.22)

Vidal, M. and A. Schmitzer. (2014). Molecular parameters and transmembrane transport mechanism of imidazolium-functionalized binols. Chemistry 20: 9998-10004.